caldesmon-phosphate phosphohydrolase
KEGG reaction R02885

Equation:
Caldesmon phosphate + H2O <=> Caldesmon + Orthophosphate

Compounds:
* H2O (C00001, H2O)
* Orthophosphate (C00009, H3PO4)
* Caldesmon (C00759)
* Caldesmon phosphate (C01022)

Enzymes:
* caldesmon-phosphatase (EC 3.1.3.55)
